Biotin biosynthesis in Methylibium petroleiphilum (strain ATCC BAA-1232 / LMG 22953 / PM1)

Class: Cofactor biosynthesis

Member: 8-amino-7-oxononanoate synthase, gene bioF (Mpe_A0530), UniProt A2SD53, EC 2.3.1.47
  6-carboxyhexanoyl-[ACP] + L-alanine + H(+) = (8S)-8-amino-7-oxononanoate + holo-[ACP] + CO2 [RHEA:42288]
  Cofactors: pyridoxal 5'-phosphate
  Evidence for the pathway: by sequence model

Sub-pathway: biotin from 7,8-diaminononanoate
Step 2 of 2: Biotin synthase, gene bioB (Mpe_A1786), UniProt A2SGQ6, EC 2.8.1.6
  (4R,5S)-dethiobiotin + (sulfur carrier)-SH + 2 reduced [2Fe-2S]-[ferredoxin] + 2 S-adenosyl-L-methionine = (sulfur carrier)-H + biotin + 2 5'-deoxyadenosine + 2 L-methionine + 2 oxidized [2Fe-2S]-[ferredoxin] [RHEA:22060]
  Cofactors: [4Fe-4S] cluster, [2Fe-2S] cluster
  Function: Catalyzes the conversion of dethiobiotin (DTB) to biotin by the insertion of a sulfur atom into dethiobiotin via a radical-based mechanism.
  Evidence for the pathway: by sequence model
